Organism: Pseudomonas aeruginosa PAO1
Location: Cytoplasmic Membrane
General function: type IV pilus-dependent motility, type IV pilus biogenesis, type IV pilus biogenesis, type IV pilus biogenesis, type IV pilus biogenesis, type IV pilus biogenesis, type IV pilus-dependent motility, type IV pilus-dependent motility, type IV pilus-dependent motility, type IV pilus-dependent motility

## Gene Ontology
Component: type IV pilus
Process: type IV pilus-dependent motility; type IV pilus biogenesis; type IV pilus biogenesis; type IV pilus biogenesis; type IV pilus biogenesis; type IV pilus biogenesis; type IV pilus-dependent motility; type IV pilus-dependent motility; type IV pilus-dependent motility; type IV pilus-dependent motility

Protein: type 4 fimbrial biogenesis protein PilP (pilP, PA5041)